A KEGG ortholog group

[Pathways]
- Quorum sensing (map02024)
- Protein export (map03060)
- Bacterial secretion system (map03070)

[Functional classification]
- KEGG Orthology (KO) > Brite Hierarchies > Protein families: genetic information processing > Chaperones and folding catalysts
- KEGG Orthology (KO) > Brite Hierarchies > Protein families: signaling and cellular processes > Secretion system
- Chaperones and folding catalysts > Other chaperones and cochaperones > this ortholog
- Secretion system > Sec (secretion) system > Prokaryotic Sec-SRP core components

The ortholog described above: preprotein translocase subunit SecB
KEGG ortholog K03071
Symbol: secB

[Genes in model organisms]
- Escherichia coli K-12 MG1655: secB
- Pseudomonas aeruginosa PAO1: secB

[Cross-references]
- COG: COG1952
- TC: 3.A.5

[References]
- Flower AM. The SecY translocation complex: convergence of genetics and structure. Trends Microbiol 15:203-10 (2007) doi:10.1016/j.tim.2007.03.001
- Ullers RS et al. SecB is a bona fide generalized chaperone in Escherichia coli. Proc Natl Acad Sci U S A 101:7583-8 (2004) doi:10.1073/pnas.0402398101
